Text mining of the figure suggests these Homo sapiens genes: IL1B, MTOR, PCNA

Caption: Major mechanisms linking obesity with impaired muscle regeneration. Obesity is associated with insulin and leptin resistance, elevated circulating and intramuscular fatty acids, diacylglycerols, ceramides and pro-inflammatory cytokines. Following muscle injury, satellite cells (depicted adjacent to muscle on left) are activated, proliferate, differentiate and form myofibers that grow and replace damaged tissue. Impairment of these processes underlies inefficient muscle regeneration in obese rodents. Defective leptin signaling can contribute to decreased satellite cell proliferation and impaired muscle hypertrophy, but the molecular mechanisms are not known. Fatty acids, diacylglycerols (DAG) and ceramides induce apoptosis and decrease myoblast proliferation and differentiation, possibly via activation of myostatin and inhibition of MyoD and myogenin expression and/or activity. Ceramides and pro-inflammatory cytokines inhibit muscle growth in part by inhibiting the IGF-1/Akt /mTOR pathway.
Paper: The effects of obesity on skeletal muscle regeneration. Dmitry Akhmedov, et al. Front Physiol. 2013;4:371. PMC3865699, F1
Pathway figure: Major mechanisms linking obesity with impaired muscle regeneration
